Pathway: glycolysis
Organism: Mycobacterium leprae (strain TN)

Class: Carbohydrate degradation

Sub-pathway: D-glyceraldehyde 3-phosphate and glycerone phosphate from D-glucose
Step 2 of 4: Glucose-6-phosphate isomerase, gene pgi (ML0150), UniProt Q9CD75, EC 5.3.1.9
  alpha-D-glucose 6-phosphate = beta-D-fructose 6-phosphate [RHEA:11816]
  Location: Cytoplasm
  Function: Catalyzes the reversible isomerization of glucose-6-phosphate to fructose-6-phosphate.
  Evidence for the pathway: by sequence model
Step 3 of 4: ATP-dependent 6-phosphofructokinase, gene pfkA (ML1701), UniProt O33106, EC 2.7.1.11
  beta-D-fructose 6-phosphate + ATP = beta-D-fructose 1,6-bisphosphate + ADP + H(+) [RHEA:16109]
  Cofactors: Mg(2+)
  Location: Cytoplasm
  Evidence for the pathway: by sequence model
Step 4 of 4: Fructose-bisphosphate aldolase, gene fba (ML0286), UniProt O69600, EC 4.1.2.13
  beta-D-fructose 1,6-bisphosphate = D-glyceraldehyde 3-phosphate + dihydroxyacetone phosphate [RHEA:14729]
  Cofactors: Zn(2+)

Sub-pathway: D-glyceraldehyde 3-phosphate from glycerone phosphate
Step 1 of 1: Triosephosphate isomerase, gene tpiA (ML0572), UniProt P46711, EC 5.3.1.1
  D-glyceraldehyde 3-phosphate = dihydroxyacetone phosphate [RHEA:18585]
  Location: Cytoplasm
  Function: Involved in the gluconeogenesis. Catalyzes stereospecifically the conversion of dihydroxyacetone phosphate (DHAP) to D-glyceraldehyde-3-phosphate (G3P).
  Evidence for the pathway: by sequence model

Sub-pathway: pyruvate from D-glyceraldehyde 3-phosphate
Step 1 of 5: Glyceraldehyde-3-phosphate dehydrogenase, gene gapA (ML0570), UniProt P46713, EC 1.2.1.12
  D-glyceraldehyde 3-phosphate + phosphate + NAD(+) = (2R)-3-phospho-glyceroyl phosphate + NADH + H(+) [RHEA:10300]
  Location: Cytoplasm
  Function: Catalyzes the oxidative phosphorylation of glyceraldehyde 3-phosphate (G3P) to 1,3-bisphosphoglycerate (BPG) using the cofactor NAD. The first reaction step involves the formation of a hemiacetal intermediate between G3P and a cysteine residue, and this hemiacetal intermediate is then oxidized to a thioester, with concomitant reduction of NAD to NADH. The reduced NADH is then exchanged with the second NAD, and the thioester is attacked by a nucleophilic inorganic phosphate to produce BPG.
  Evidence for the pathway: curator inference
Step 2 of 5: Phosphoglycerate kinase, gene pgk (ML0571), UniProt P46712, EC 2.7.2.3
  (2R)-3-phosphoglycerate + ATP = (2R)-3-phospho-glyceroyl phosphate + ADP [RHEA:14801]
  Location: Cytoplasm
Step 3 of 5: 2,3-bisphosphoglycerate-dependent phosphoglycerate mutase, gene gpmA (ML2441), UniProt P53531, EC 5.4.2.11
  (2R)-2-phosphoglycerate = (2R)-3-phosphoglycerate [RHEA:15901]
  Evidence for the pathway: by sequence model
Step 4 of 5: Enolase, gene eno (ML0255), UniProt Q9CD42, EC 4.2.1.11
  (2R)-2-phosphoglycerate = phosphoenolpyruvate + H2O [RHEA:10164]
  Cofactors: Mg(2+)
  Location: Cytoplasm. Secreted. Cell surface
  Evidence for the pathway: by sequence model
